B2m+Fcgrt
Organism: Mus musculus

Ligands in cell-cell communication lists:
Alb (Albumin): listed by LIANA mouse consensus